Annexin A2 (gene ANXA2, UniProt P04272, BMDBP02788)

Organism: Bos taurus
Type: enzyme
General function: Involved in calcium ion binding
Specific function: Calcium-regulated membrane-binding protein whose affinity for calcium is greatly enhanced by anionic phospholipids. It binds two calcium ions with high affinity. May be involved in heat-stress response. Inhibits PCSK9-enhanced LDLR degradation, probably reduces PCSK9 protein levels via a translational mechanism but also competes with LDLR for binding with PCSK9.

Associated metabolites
Calcium